ubiquinone-O
organism not stated, Comparative Toxicogenomics Database, MeSH C109863

Interactions in context:
- ubiquinone-O promotes the reaction [[XDH protein results in increased reduction of Nitric Oxide] which results in increased chemical synthesis of Nitrous Oxide] (PMID 19301825)
